Text mining of the figure suggests these Homo sapiens genes: TPK1

Caption: The number of plus signs and the thickness of initial pathway arrows reflect the degree of induction. Note that we have all pathways converging on the master switch gene WOR1 because of their dependency on that gene.
Paper: N-Acetylglucosamine Induces White to Opaque Switching, a Mating Prerequisite in Candida albicans . Guanghua Huang, et al. PLoS Pathog. 2010 Mar;6(3):e1000806. PMC2837409, F6
Pathway figure: N-Acetylglucosamine Induces White to Opaque Switching, a Mating Prerequisite in Candida albicans
